Canfosfamide hydrochloride (USAN)
KEGG drug D03351
Also called: Telcyta (TN)

[Properties]
- Formula: C26H40Cl4N5O10PS. HCl
- Exact mass: 821.0754
- Mol weight: 823.93

[Efficacy]
- Antineoplastic, Alkylating agent

[Targets]
- DNA

[Interactions]
- DDI search

[Class]
- Antineoplastic
- DG01677  Alkylating agent
- DG01678  Nitrogen mustard analog
- DG01720  Isophosphoramide mustard analog

[Classification]
- Drug groups > Antineoplastic > DG01677  Alkylating agent > DG01678  Nitrogen mustard analog > DG01720  Isophosphoramide mustard analog

[Cross-references]
- CAS: 439943-59-6
- PubChem: 47205829
- LigandBox: D03351
